MNXR192676: ADP-D-glycero-D-manno-heptose epimerase

Reaction: ADP-D-glycero-beta-D-manno-heptose = ADP-L-glycero-beta-D-manno-heptose
Mass and charge balanced.
EC numbers: 5.1.3.20 (ADP-glyceromanno-heptose 6-epimerase)

The same reaction in each source database:
- BiGG AGMHE (ADP-D-glycero-D-manno-heptose epimerase): ADP-L-glycero-D-manno-heptose = ADP-D-glycero-D-manno-heptose
- KEGG R05176 (ADP-D-glycero-D-manno-heptose 6-epimerase): ADP-D-glycero-beta-D-manno-heptose <=> ADP-L-glycero-beta-D-manno-heptose
- MetaCyc 5.1.3.20-RXN: ADP-D-glycero-beta-D-manno-heptose => ADP-L-glycero-beta-D-manno-heptose
- Rhea 17577: ADP-D-glycero-beta-D-manno-heptose = ADP-L-glycero-beta-D-manno-heptose
- ModelSEED rxn03511 (ADP-D-glycero-D-manno-heptose 6-epimerase; ADP-D-glycero-D-manno-heptoseepimerase; ADP-L-glycero-D-manno-heptose 6-epimerase; ADP-glyceromanno-heptose 6-epimerase; R05176): ADP-D-glycero-D-manno-heptose = ADP-L-glycero-D-manno-heptose
